PDGFRA (platelet-derived growth factor receptor, alpha polypeptide)
Signalling relations curated in SPIKE. Organism: Homo sapiens.

Member of: PDGFR-alpha (complex); PDGFR (complex)
Upstream: SOX10 activates (+) PDGFRA by transcription regulation [Finzsch 2008, PMID 18184726]
Interacts with: PTPN11 (IP) [PMID 16189514]; GSK3B (Y2H) [PMID 17145710]; SNX4 (IP) [PMID 16189514]; PDGFB (IP) [PMID 16189514]; CAV1 (IP) [PMID 16189514]; CRK (IP) [PMID 16713569]; PDGFRB (IP) [PMID 16189514]